A model for persistent and injury- or degeneration-induced neurogenesis in the zebrafish central retina
The Rod Photoreceptor Lineage of Teleost Fish. Deborah L. Stenkamp. Prog Retin Eye Res. ;30(6):395-404. PMC3196835, F3

A model for persistent and injury- or degeneration-induced neurogenesis in the zebrafish central retina. In a wild-type, uninjured retina, slowly dividing stem cells in the INL (orange), which are derived from neurogenic Müller glia, give rise to committed rod progenitor cells in the INL (green, pathway A). The INL progenitors migrate to the ONL where they are further amplified as rod precursors (purple) and differentiate into mature rods (red). In response to rod photoreceptor degeneration alone, the rod precursors of pathway A increase their proliferation in the absence of proliferation in the INL. In response to degeneration of the cone photoreceptors, damage to both rods and cones, or death of other inner retinal neurons, Müller glia re-enter the cell cycle to produce neurogenic clusters (green, pathway B) in the INL that migrate to the correct laminar position and differentiate into multiple retinal cell types (red). CGZ, circumferential germinal zone; ONL, outer nuclear layer; INL, inner nuclear layer; GCL, ganglion cell layer. Modified from () with permission of the author, and with permission of John Wiley & Sons, Inc.

Automatic matches of the figure's words to Homo sapiens gene names (unchecked): GCLC, GCA, GMCL1, GMCL2, KNTC1, GANAB
